Type: inorganic

Targets:
ASIC3 [ASIC3] (channel blocker, non-selective; pIC50 4.4; human; PMID 10842183)
Maxi Cl- (channel blocker, non-selective; human)
NALCN [NALCN] (channel blocker, non-selective; pIC50 5.6; human)
Piezo1 [PIEZO1] (inhibitor, inhibition; human; @ 30 μM; PMID 20813920)
Piezo2 [PIEZO2] (inhibitor, inhibition; human; @ 30μM; PMID 20813920)
TRPA1 [Trpa1] (channel blocker, antagonist; pIC50 7.0; mouse; PMID 15843607)
TRPC1 [TRPC1] (channel blocker, antagonist, non-selective; human; PMID 8663995)
TRPC3 [TRPC3] (channel blocker, antagonist, non-selective; pEC50 7.0; human; PMID 10970899)
TRPC5 [TRPC5] (activator, non-selective; human)
TRPC6 [Trpc6] (channel blocker, antagonist, non-selective; pIC50 5.7; mouse; PMID 11179201)
TRPM3 [TRPM3] (channel blocker, antagonist, non-selective; pIC50 4.0; human; PMID 12672827, 12672799)
TRPML3 [Mcoln3] (channel blocker, antagonist, non-selective; pIC50 4.7; mouse; PMID 18162548)
TRPP2 [PKD2L1] (channel blocker, non-selective; human; PMID 10517637)
TRPV4 [TRPV4] (channel blocker, non-selective; human)

Ligand: Gd3+